Organism: Homo sapiens
Type: enzyme
EC: 2.7.11.1, 2.7.2.3
Location: Cytoplasm
General function: Involved in phosphoglycerate kinase activity
Specific function: In addition to its role as a glycolytic enzyme, it seems that PGK-1 acts as a polymerase alpha cofactor protein (primer recognition protein).
Domains: PGK (PF00162)

Reactions:
reaction R01512 (experimental data)

Pathways:
glycolysis; Glycolysis / Gluconeogenesis (map00010); HIF-1 signaling pathway (map04066); Lamivudine Metabolism Pathway (SMP00649); Warburg Effect (SMP00654)

Associated metabolites:
Glyceric acid 1,3-biphosphate; 3-Phosphoglyceric acid; 2-Phosphoglyceric acid; Adenosine triphosphate; ADP

Gene Ontology:
Biological process: small molecule metabolic process; gluconeogenesis; glycolysis
Cellular component: cytosol
Function: catalytic activity; phosphoglycerate kinase activity; transferase activity; transferase activity, transferring phosphorus-containing groups; kinase activity
Molecular function: ATP binding; phosphoglycerate kinase activity
Process: glucose metabolic process; metabolic process; small molecule metabolic process; alcohol metabolic process; monosaccharide metabolic process; hexose metabolic process; glycolysis; glucose catabolic process

References:
PMID 15489334, PMID 15592455, PMID 19608861, PMID 18669648, PMID 17081983, PMID 18187866, PMID 15772651, PMID 17287340, PMID 6188151, PMID 2995995, PMID 6099325, PMID 2814502, PMID 7391027, PMID 2324090, PMID 9075577, PMID 8673469, PMID 8043870, PMID 8615693, PMID 9744480, PMID 2001457, PMID 1586722, PMID 7391028, PMID 7440217, PMID 1547346, PMID 6941312, PMID 6933565

Protein: Phosphoglycerate kinase 1 (gene PGK1, UniProt P00558, HMDBP01528, locus Xq13.3); also called Cell migration-inducing gene 10 protein, PRP 2, Primer recognition protein 2